HEXD (hexosaminidase (glycosyl hydrolase family 20, catalytic domain) containing)
Signalling relations curated in SPIKE. Organism: Homo sapiens.

- Interacts with: GDPD2 (Y2H) [PMID 16169070, 17145710]; PSD (Y2H) [PMID 16169070, 17145710]; TUBB3 (Y2H) [PMID 16169070]; TUBB4A (Y2H) [PMID 17145710]; PRKN (Y2H) [PMID 16169070, 17145710]; ADPRS (Y2H) [PMID 16169070]; RILPL2 (Y2H) [PMID 16169070]; GLRX3 (Y2H) [PMID 16169070, 17145710]; C7orf25 (Y2H) [PMID 17145710]